Phosphatidylethanolamine biosynthesis in Clostridium botulinum (strain Langeland / NCTC 10281 / Type F)

Class: Phospholipid metabolism

Sub-pathway: phosphatidylethanolamine from CDP-diacylglycerol
Step 2 of 2: Phosphatidylserine decarboxylase proenzyme, gene psd (CLI_0038), UniProt A7G9C7, EC 4.1.1.65
  a 1,2-diacyl-sn-glycero-3-phospho-L-serine + H(+) = a 1,2-diacyl-sn-glycero-3-phosphoethanolamine + CO2 [RHEA:20828]
  Cofactors: pyruvate
  Location: Cell membrane; Peripheral membrane protein
  Function: Catalyzes the formation of phosphatidylethanolamine (PtdEtn) from phosphatidylserine (PtdSer).
  Evidence for the pathway: by sequence model
